# Daphnin
KEGG compound C01421

## Properties
- Formula: C15H16O9
- Exact mass: 340.0794
- Mol weight: 340.28

## Reactions
- UDP-glucose + 7,8-Dihydroxycoumarin <=> UDP + Daphnin (R03548, EC 2.4.1.104)

## Cross-references
- CAS: 486-55-5
- PubChem: 4608
- KNApSAcK: C00037003
- NIKKAJI: J6.012G
